MNXR126987: phenylalanine dehydrogenase

Reaction: NADH + H(+) + 2-oxopentanoate + NH4(+) = L-2-aminopentanoate + NAD(+) + H2O
Mass and charge balanced.
EC numbers: 1.4.1.20 (phenylalanine dehydrogenase); 1.4.1.8 (valine dehydrogenase (NADP(+)))

The same reaction in each source database:
- Rhea 37035: L-2-aminopentanoate + NAD(+) + H2O = 2-oxopentanoate + NH4(+) + NADH + H(+)
- SABIO-RK 7283: NAD+ + H2O + L-Norvaline = NADH + H+ + NH3 + 2-Oxopentanoate
